Organism: Homo sapiens

Complexes listed under this subunit:
- [this subunit], SPIN1 [PDB; PDB:4h75]
- [this subunit], TRIM33 [PDB; PDB:5mr8]

Subunit: H3-7